Ribavirin
Bos taurus, Comparative Toxicogenomics Database, MeSH D012254

Effects on cell and tissue processes:
- [Artemisinins co-treated with Ribavirin co-treated with IFNA2] results in decreased cell death, in Trachea, Epithelial Cells, Cells, Cultured (PMID 16902856)
- Ribavirin results in decreased cell death, in Trachea, Epithelial Cells, Cells, Cultured (PMID 16902856)
